MNXR192558: Aspartate carbamoyltransferase

Reaction: L-aspartate (MNXM1364497) + carbamoyl phosphate (MNXM138) = H(+) (MNXM1) + N-carbamoyl-L-aspartate (MNXM465) + phosphate (MNXM9)
Mass and charge balanced.
Compounds:
- L-aspartate (MNXM1364497; chebi:29991), C4H6NO4, charge -1, SMILES [NH3+][C@@H](CC(=O)[O-])C(=O)[O-]
- carbamoyl phosphate (MNXM138; chebi:58228), CH2NO5P, charge -2, SMILES [H]N([H])C(=O)OP(=O)([O-])[O-]
- H(+) (MNXM1; mnx:PROTON), H, charge 1, SMILES [H+]
- N-carbamoyl-L-aspartate (MNXM465; chebi:32814), C5H6N2O5, charge -2, SMILES NC(=O)N[C@@H](CC(=O)[O-])C(=O)[O-]
- phosphate (MNXM9; chebi:43474), HO4P, charge -2, SMILES [H]OP(=O)([O-])[O-]
EC numbers: 2.1.3.2 (aspartate carbamoyltransferase)

The same reaction in each source database:
- BiGG ASPCT (Aspartate carbamoyltransferase): N-Carbamoyl-L-aspartate + H+ + Phosphate = L-Aspartate + Carbamoyl phosphate
- BiGG ASPCT_1 (Aspartate carbamoyltransferase, cytosol): N-Carbamoyl-L-aspartate + Phosphate = L-Aspartate + Carbamoyl phosphate
- BiGG ASPCT_2 (Aspartate carbamoyltransferase): N-Carbamoyl-L-aspartate + 2 H+ + Phosphate = L-Aspartate + Carbamoyl phosphate
- BiGG ASPCTm (Aspartate carbamoyltransferase, mitochondria): Phosphate + N-Carbamoyl-L-aspartate = L-Aspartate + Carbamoyl phosphate
- BiGG ASPCTn: N-Carbamoyl-L-aspartate + H+ + Phosphate = L-Aspartate + Carbamoyl phosphate
- KEGG R01397 (carbamoyl-phosphate:L-aspartate carbamoyltransferase): Carbamoyl phosphate + L-Aspartate <=> Orthophosphate + N-Carbamoyl-L-aspartate
- MetaCyc ASPCARBTRANS-RXN: L-aspartate + carbamoyl phosphate => H+ + N-carbamoyl-L-aspartate + phosphate
- Rhea 20013: carbamoyl phosphate + L-aspartate = N-carbamoyl-L-aspartate + phosphate + H(+)
- SABIO-RK 398: L-Aspartate + Carbamoyl phosphate = Phosphate + N-Carbamoyl-L-aspartate
- ModelSEED rxn01018 (carbamoyl-phosphate:L-aspartate carbamoyltransferase; ATCase; Carbamoyl-phosphate:L-aspartate carbamoyltransferase; L-aspartate transcarbamoylase; L-aspartate transcarbamylase; R01397; aspartate carbamoyltransferase; aspartate carbamoyltransferase catalytic chain; aspartate carbamyltransferase; aspartate transcarbamoylase; aspartate transcarbamylase; aspartatecarbamoyltransferase; aspartic acid transcarbamoylase; aspartic carbamyltransferase; aspartic transcarbamylase; carbamoylaspartotranskinase; carbamylaspartotranskinase): L-Aspartate + Carbamoylphosphate = Phosphate + H+ + N-Carbamoyl-L-aspartate
- ModelSEED rxn27725 (ASPCARBTRANS-RXN.d; ATCase; Carbamoyl-phosphate:L-aspartate carbamoyltransferase; L-aspartate transcarbamoylase; L-aspartate transcarbamylase; aspartate carbamoyltransferase; aspartate carbamoyltransferase catalytic chain; aspartate carbamyltransferase; aspartate transcarbamoylase; aspartate transcarbamylase; aspartatecarbamoyltransferase; aspartic acid transcarbamoylase; aspartic carbamyltransferase; aspartic transcarbamylase; carbamoyl-phosphate:L-aspartate carbamoyltransferase; carbamoylaspartotranskinase; carbamylaspartotranskinase): L-Aspartate + Carbamoylphosphate = Phosphate + H+ + N-Carbamoyl-L-aspartate
- ModelSEED rxn35448 (aspartate carbamoyltransferase, mitochondria; ATCase; Carbamoyl-phosphate:L-aspartate carbamoyltransferase; L-aspartate transcarbamoylase; L-aspartate transcarbamylase; R_ASPCTm; aspartate carbamoyltransferase; aspartate carbamoyltransferase catalytic chain; aspartate carbamyltransferase; aspartate transcarbamoylase; aspartate transcarbamylase; aspartatecarbamoyltransferase; aspartic acid transcarbamoylase; aspartic carbamyltransferase; aspartic transcarbamylase; carbamoyl-phosphate:L-aspartate carbamoyltransferase; carbamoylaspartotranskinase; carbamylaspartotranskinase): L-Aspartate + Carbamoylphosphate = Phosphate + H+ + N-Carbamoyl-L-aspartate
- VMH ASPCT: L-aspartate + Carbamoyl phosphate => h + hydrogenphosphate + N-Carbamoyl-L-aspartate
- VMH ASPCTr: L-aspartate + Carbamoyl phosphate => h + hydrogenphosphate + N-Carbamoyl-L-aspartate
